One subsystem of iAM_Pc455, a genome-scale metabolic model of Plasmodium cynomolgi strain B: 7 reactions and 6 genes.
The model file names no subsystems; reactions are grouped by the subsystem or pathway that their identifiers have in BiGG, VMH, KEGG or MetaCyc, so a group may be only a fragment of its pathway.

1. Fatty acid  CoA ligase  octadecanoate, EC 6.2.1.3
   ATP + Coenzyme A + Octadecanoate (n-C18:0) => AMP + Diphosphate + Stearoyl-CoA (n-C18:0CoA)  (cytosol)
   Genes: PCYB_041520 or PCYB_127620 or PCYB_113800 or PCYB_146450 or PCYB_115050 or PCYB_101650

2. Fatty acid  CoA ligase  octadecenoate
   ATP + Coenzyme A + Octadecenoate (n-C18:1) => AMP + Octadecenoyl-CoA (n-C18:1CoA) + Diphosphate  (cytosol)
   Genes: PCYB_041520 or PCYB_127620 or PCYB_113800 or PCYB_146450 or PCYB_115050 or PCYB_101650

3. Linoleic acid:CoA ligase (AMP-forming), EC 6.2.1.3
   ATP + Coenzyme A + Linoleic acid (all cis C18:2) n-6 => AMP + Linoleic coenzyme A + Diphosphate  (cytosol)
   Genes: PCYB_041520 or PCYB_127620 or PCYB_113800 or PCYB_146450 or PCYB_115050 or PCYB_101650

4. Fatty-acid--CoA ligase, EC 6.2.1.15
   Arachidonic acid + ATP + Coenzyme A => AMP + C20:4-CoA + Diphosphate  (cytosol)
   Genes: PCYB_041520 or PCYB_127620 or PCYB_113800 or PCYB_146450 or PCYB_115050 or PCYB_101650

5. Fatty acid  CoA ligase  hexadecanoate, EC 6.2.1.3
   ATP + Coenzyme A + Hexadecanoate (n-C16:0) => AMP + Palmitoyl-CoA (n-C16:0CoA) + Diphosphate  (cytosol)
   Genes: PCYB_041520 or PCYB_127620 or PCYB_113800 or PCYB_146450 or PCYB_115050 or PCYB_101650

6. Fatty-acid--CoA ligase (octanoate), EC 6.2.1.3
   ATP + Coenzyme A + Octanoate (n-C8:0) => AMP + Octanoyl-CoA (n-C8:0CoA) + Diphosphate  (cytosol)
   Genes: PCYB_041520 or PCYB_127620 or PCYB_113800 or PCYB_146450 or PCYB_115050 or PCYB_101650

7. Fatty acid  CoA ligase  hexadecenoate
   ATP + Coenzyme A + Hexadecenoate (n-C16:1) => AMP + Hexadecenoyl-CoA (n-C16:1CoA) + Diphosphate  (cytosol)
   Genes: PCYB_041520 or PCYB_127620 or PCYB_113800 or PCYB_146450 or PCYB_115050 or PCYB_101650

Genes: PCYB_041520, PCYB_127620, PCYB_113800, PCYB_146450, PCYB_115050, PCYB_101650

Subsystem: Fatty acid activation